Coronary Large Conductance Ca2+-Activated K+ Channel Dysfunction in Diabetes Mellitus
Coronary Large Conductance Ca2+-Activated K+ Channel Dysfunction in Diabetes Mellitus. Tong Lu, et al. Front Physiol. 2021;12:750618. PMC8567020, F3

Regulation of BK channels by AT1R signaling and caveolae compartmentalization. In DM, AT1R expression, and caveolae formation are upregulated in vascular SMCs. Upon Ang II activation, AT1R translocates to caveolae, where G-proteins, BK-α, NOX-1, and c-Src are colocalized. In caveolae, AT1R interacts with Gαq to activate PKC and NOX-1 through IP3/DAG signaling pathway, leading to an increase of ROS production. Meanwhile, the Gαi and β-arrestin complex induces c-Src activation. As a result of AT1R activation, BK-α protein oxidation, tyrosine phosphorylation, and tyrosine nitration are enhanced. In addition, AKT phosphorylates FOXO-3a, which in turn suppresses FOXO-3a nuclear translocation and reduces its transcriptional activities. With high glucose, increased ROS production inhibits AKT function, which promotes FOXO-3a nuclear translocation and facilitates Cav-1 expression. Since BK-β1 is not present in the caveolae, an increase in BK-α compartmentalization in caveolae may lead to physical uncoupling between BK-α and BK-β1 in vascular SMCs. The symbols “n,” “o,” and “p” represent protein nitration, oxidation, and phosphorylation, respectively.
